Broad receptor antagonism and attenuation of downstream signaling cascades mediated by decorin in tumor cells
Decorin. Thomas Neill, et al. Am J Pathol. 2012 Aug;181(2):380-387. PMC3409438, F2

Broad receptor antagonism and attenuation of downstream signaling cascades mediated by decorin in tumor cells. Antiproliferative, immunomodulatory, and antiangiogenic properties are regulated after engagement of decorin to cell surface receptors. A detailed discussion of pathway modulation is provided in the text.

Automatic matches of the figure's words to Homo sapiens gene names (unchecked): VEGFA, CTNNB1, MYC, PDCD4, MMP2, THBS1, TIMP3, CDKN1A, IL12B, TNF, TLR2
